Biosynthesis of siamycin in Streptomyces nodosus

Organism: Streptomyces nodosus (NCBI taxon 40318)
Biosynthetic class: ribosomal, RiPP
Locus: CP009313.1, positions 7655773-7662064
Annotation: completeness unknown, quality questionable.

Compounds
- siamycin: C97H131N23O26S4, 2161.8518 Da; SMILES CC[C@H](C)[C@H]1C(=O)N[C@H](C(=O)N[C@@H](CSSC[C@H]2C(=O)N[C@H](C(=O)N[C@H]3CC(=O)N[C@@H](CSSC[C@@H](C(=O)NCC(=O)N[C@H](C(=O)N[C@H](C(=O)N1)C)CC4=CC=C(C=C4)O)NC(=O)CNC(=O)[C@@H](NC(=O)[C@@H](NC3=O)CC5=CC=CC=C5)C)C(=O)N[C@H](C(=O)NCC(=O)N[C@H](C(=O)NCC(=O)N[C@H](C(=O)N2)CO)C(C)C)CC(C)C)CC(=O)N)C(=O)N[C@@H](CC6=CC=CC=C6)C(=O)N[C@@H](CC7=CNC8=CC=CC=C87)C(=O)O)C(C)C; bioactivity: antiviral

Genes, in cluster order
- SNOD_34180 (AJE44468.1): hypothetical protein. predicted role: transport
- SNOD_34185 (AJE44469.1): hypothetical protein
- SNOD_34200 (AJE44470.1): hypothetical protein. predicted role: biosynthetic; domains Lasso_Fused_RRE, Stand_Alone_Lasso_RRE, PF05402
- SNOD_34205 (AJE44471.1): hypothetical protein. predicted role: biosynthetic, additional; domains PF13471
- SNOD_34210 (AJE44472.1): ABC transporter ATP-binding protein. predicted role: transport
- SNOD_34215 (AJE44473.1): ABC transporter. predicted role: transport

References: PMID 28075554